Glycolysis in Burkholderia cenocepacia (strain ATCC BAA-245 / DSM 16553 / LMG 16656 / NCTC 13227 / J2315 / CF5610) (Burkholderia cepacia (strain J2315))

Class: Carbohydrate degradation

Sub-pathway: D-glyceraldehyde 3-phosphate and glycerone phosphate from D-glucose
Step 2 of 4: Glucose-6-phosphate isomerase, gene pgi (BceJ2315_19530), UniProt B4EBL7, EC 5.3.1.9
  alpha-D-glucose 6-phosphate = beta-D-fructose 6-phosphate [RHEA:11816]
  Location: Cytoplasm
  Function: Catalyzes the reversible isomerization of glucose-6-phosphate to fructose-6-phosphate.
  Evidence for the pathway: by sequence model

Sub-pathway: pyruvate from D-glyceraldehyde 3-phosphate
Step 3 of 5: 2,3-bisphosphoglycerate-dependent phosphoglycerate mutase, gene gpmA (BceJ2315_07320), UniProt B4EA64, EC 5.4.2.11
  (2R)-2-phosphoglycerate = (2R)-3-phosphoglycerate [RHEA:15901]
  Function: Catalyzes the interconversion of 2-phosphoglycerate and 3-phosphoglycerate.
  Evidence for the pathway: by sequence model
Step 4 of 5: Enolase, gene eno (BceJ2315_21420), UniProt B4EDA1, EC 4.2.1.11
  (2R)-2-phosphoglycerate = phosphoenolpyruvate + H2O [RHEA:10164]
  Cofactors: Mg(2+)
  Location: Cytoplasm. Secreted. Cell surface
  Function: Catalyzes the reversible conversion of 2-phosphoglycerate (2-PG) into phosphoenolpyruvate (PEP). It is essential for the degradation of carbohydrates via glycolysis.
  Evidence for the pathway: by sequence model
